Reaction: FAD + 3alpha,7alpha-Dihydroxy-5beta-cholestanoyl-CoA <-> FADH2 + 3alpha,7alpha-Dihydroxy-5beta-cholest-24-enoyl-CoA (SABIO-RK)
Pathways: Primary bile acid biosynthesis
KEGG Reaction: R04547